EC 4.1.99.3: deoxyribodipyrimidine photo-lyase (BRENDA) (part 10 of 11)
Reaction: cyclobutadipyrimidine (in DNA) = 2 pyrimidine residues (in DNA)

Protein in Cercospora zeae-maydis: B3VTS7 (fragment of CPD1) [Bluhm 2008]
Substrates and products in Cercospora zeae-maydis: cyclobutadipyrimidine in DNA -> pyrimidine residues in DNA [Bluhm 2008]
Cofactors in Cercospora zeae-maydis: FADH2 [Bluhm 2008]
Names used in Cercospora zeae-maydis: CPD photolyase [Bluhm 2008]; CPD1 [Bluhm 2008]; cyclobutane pyrimidine dimer photolyase [Bluhm 2008]

Protein in Oryza barthii: strains W0652 and W0698 [Iwamatsu 2008]
Substrates and products in Oryza barthii: cyclobutadipyrimidine in DNA -> pyrimidine residues in DNA [Iwamatsu 2008]
Cofactors in Oryza barthii: FAD [Iwamatsu 2008]
Source tissue in Oryza barthii: leaf [Iwamatsu 2008]
Names used in Oryza barthii: CPD photolyase [Iwamatsu 2008]; cyclobutane pyrimidine dimer photolyase [Iwamatsu 2008]

Protein in Oryza glaberrima: studied in [Iwamatsu 2008]
Substrates and products in Oryza glaberrima: cyclobutadipyrimidine in DNA -> pyrimidine residues in DNA [Iwamatsu 2008]
Cofactors in Oryza glaberrima: FAD [Iwamatsu 2008]
Source tissue in Oryza glaberrima: leaf [Iwamatsu 2008]
Names used in Oryza glaberrima: CPD photolyase [Iwamatsu 2008]; cyclobutane pyrimidine dimer photolyase [Iwamatsu 2008]

Protein in Oryza rufipogon: strains W0596, W1294, W1729, and W2003 [Iwamatsu 2008]
Substrates and products in Oryza rufipogon: cyclobutadipyrimidine in DNA -> pyrimidine residues in DNA [Iwamatsu 2008]
Cofactors in Oryza rufipogon: FAD [Iwamatsu 2008]
Source tissue in Oryza rufipogon: leaf [Iwamatsu 2008]
Names used in Oryza rufipogon: CPD photolyase [Iwamatsu 2008]; cyclobutane pyrimidine dimer photolyase [Iwamatsu 2008]

Protein in Plusia acuta nucleopolyhedrovirus: isolate No.115 [Xu 2008b]
Substrates and products in Plusia acuta nucleopolyhedrovirus: cyclobutadipyrimidine in DNA -> pyrimidine residues in DNA [Xu 2008b]
Cofactors in Plusia acuta nucleopolyhedrovirus: FAD [Xu 2008b]
Names used in Plusia acuta nucleopolyhedrovirus: CPD specific photolyase [Xu 2008b]; cyclobutane pyrimidine dimer specific photolyase [Xu 2008b]; DNA photolyase [Xu 2008b]

Protein in Pseudoplusia includens nucleopolyhedrovirus: studied in [Xu 2008b]
Substrates and products in Pseudoplusia includens nucleopolyhedrovirus: cyclobutadipyrimidine in DNA -> pyrimidine residues in DNA [Xu 2008b]
Cofactors in Pseudoplusia includens nucleopolyhedrovirus: FAD [Xu 2008b]
Names used in Pseudoplusia includens nucleopolyhedrovirus: CPD specific photolyase [Xu 2008b]; cyclobutane pyrimidine dimer specific photolyase [Xu 2008b]; DNA photolyase [Xu 2008b]

Protein in Thysanoplusia orichalcea nucleopolyhedrovirus: isolate A28-1 [Xu 2008b]
Substrates and products in Thysanoplusia orichalcea nucleopolyhedrovirus: cyclobutadipyrimidine in DNA -> pyrimidine residues in DNA [Xu 2008b]
Cofactors in Thysanoplusia orichalcea nucleopolyhedrovirus: FAD [Xu 2008b]
Names used in Thysanoplusia orichalcea nucleopolyhedrovirus: CPD specific photolyase [Xu 2008b]; cyclobutane pyrimidine dimer specific photolyase [Xu 2008b]; DNA photolyase [Xu 2008b]

Protein in Trichoplusia ni single nucleopolyhedrovirus: isolate B9 [Xu 2008b]
Substrates and products in Trichoplusia ni single nucleopolyhedrovirus: cyclobutadipyrimidine in DNA -> pyrimidine residues in DNA [Xu 2008b]
Cofactors in Trichoplusia ni single nucleopolyhedrovirus: FAD [Xu 2008b]
Names used in Trichoplusia ni single nucleopolyhedrovirus: CPD specific photolyase [Xu 2008b]; cyclobutane pyrimidine dimer specific photolyase [Xu 2008b]; DNA photolyase [Xu 2008b]

Protein in Evechinus chloroticus: C1KCC8 [Isely 2009]
Source tissue in Evechinus chloroticus: egg (fertilized eggs) [Isely 2009]; embryo [Isely 2009]; gonad [Isely 2009]; larva (blastula, prism and pluteus stage larvae) [Isely 2009]; ovary [Isely 2009]

Protein in Amsacta moorei entomopoxvirus: studied in [Nalcacioglu 2010]
Function in Amsacta moorei entomopoxvirus: malfunction (transient expression in an Escherichia coli strain that lacks its endogenous photolyase, rescues growth of the UV-irradiated bacteria in a light-dependent manner, showing that AMV025 encodes a functional DNA photolyase) [Nalcacioglu 2010]
Expression in Amsacta moorei entomopoxvirus: down-regulated (transcription is inhibited by the DNA synthesis blocker Ara-C) [Nalcacioglu 2010]; up-regulated (in infected Lymantria dispar cells transcription of the AMV025 gene starts 8 h post inoculation and continues through 38 h p.i.) [Nalcacioglu 2010]
Names used in Amsacta moorei entomopoxvirus: AMV025 [Nalcacioglu 2010]; CPD photolyase [Nalcacioglu 2010]

Protein in Bombyx mori: studied in [Muraoka 1980]
Substrates and products in Bombyx mori: cyclobutadipyrimidine in DNA -> pyrimidine residues in DNA (UV inactivated Haemophilus influenzae DNA) [Muraoka 1980]
Source tissue in Bombyx mori: egg [Muraoka 1980]
Molecular weight in Bombyx mori: 42000 Da (gel filtration) [Muraoka 1980]
pH optimum in Bombyx mori: 7.2 [Muraoka 1980]

Protein in Antonospora locustae: Q5UUY8 [Slamovits 2004]
Natural substrates and products in Antonospora locustae: environmental stress enzyme [Slamovits 2004]
Source tissue in Antonospora locustae: spore (the enzyme is expressed in the infectious spore stage) [Slamovits 2004]
Cloning in Antonospora locustae: expression in Escherichia coli [Slamovits 2004]
Names used in Antonospora locustae: class II photolyase [Slamovits 2004]

Protein in Aliivibrio fischeri ES114: studied in [Walker 2006]
Specific activity in Aliivibrio fischeri ES114: phr confers light-dependent resistance to UV light. However, upon comparing ES114 to a phr mutant, consisting of an in-frame deletion of the gene, and a dark deltaluxCDABEG mutant, it is shown that bioluminescence does not affect photolyase-mediated resistance to UV light. Results indicate that in Vibrio fischeri strain ES114, the benefits of bioluminescence during symbiotic colonization are not mediated by photolyase, and no evidence is found that light production supports cells by stimulating photolyase in this strain. [Walker 2006]
Cloning in Aliivibrio fischeri ES114: cloned in Escherichia coli [Walker 2006]
Names used in Aliivibrio fischeri ES114: photolyase [Walker 2006]; PHR [Walker 2006]

Protein in Bacillus subtilis: studied in [Selby 2006]
Specific activity in Bacillus subtilis: BsUvrC shows no photorepair activity under any condition [Selby 2006]
Cloning in Bacillus subtilis: BsUvrC belonging to the cryptochrome/photolyase class of enzymes called Cry-DASH proteins is shown to possess no photorepair activity under any condition [Selby 2006]
Names used in Bacillus subtilis: BsUvrC [Selby 2006]; Cry-DASH [Selby 2006]

Protein in Sclerotinia sclerotiorum: SS1G_12076 (A7F2C9) (isolate 1980) [Veluchamy 2008]
Substrates and products in Sclerotinia sclerotiorum: cyclobutadipyrimidine in DNA -> pyrimidine residues in DNA [Veluchamy 2008]
Cofactors in Sclerotinia sclerotiorum: FADH2 [Veluchamy 2008]
Names used in Sclerotinia sclerotiorum: class I CPD photolyase [Veluchamy 2008]; class I cyclobutane pyrimidine dimer photolyase [Veluchamy 2008]

Protein in Prochlorococcus sp.: studied in [Osburne 2010]
Function in Prochlorococcus sp.: physiological function (PhrB breaks pyrimidine dimers caused by UV exposure, using energy from visible light in the process of photoreactivation. UV-hyper-resistant strain contains a single mutation: a 1 bp deletion in the intergenic region directly upstream of the mutT-phrB operon, encoding nudix hydrolase and photolyase) [Osburne 2010]
Expression in Prochlorococcus sp.: down-regulated (For MED4 wild-type, by 60 min post treatment the transcript levels of phrB, mutT and radA drop) [Osburne 2010]; up-regulated (is more highly expressed in MED4 UV-hyper-resistant strain relative to MED4 wild-type. In the absence of UV treatment, in steady-state growth, MED4 UV-hyper-resistant strain has considerably higher levels of phrB and mutT transcripts relative to MED4 wild-type. For MED4 wild-type, phrB, mutT and radA are rapidly upregulated, showing elevated transcript levels by 5 min post treatment. For MED4 UV-hyper-resistant strain, phrB, mutT and radA are slightly upregulated following UV irradiation, with transcripts decreasing slightly between 5 and 60 min) [Osburne 2010]
Names used in Prochlorococcus sp.: PhrB [Osburne 2010]

Protein in Sulfolobus acidocaldarius: phr (Q4J9F6) [Sakofsky 2011]
Natural substrates and products in Sulfolobus acidocaldarius: cyclobutadipyrimidine (in DNA) -> 2 pyrimidine residues (in DNA) (the enzyme is involved in biological photoreactivation) [Sakofsky 2011]
Function in Sulfolobus acidocaldarius: malfunction (disruption of Saci 1227 produces an Sulfolobus acidocaldarius strain that exhibits negligible photoreactivation) [Sakofsky 2011]
Names used in Sulfolobus acidocaldarius: DNA photolyase [Sakofsky 2011]; Saci_1227 [Sakofsky 2011]

Protein in Vibrio cholerae serotype O1 ATCC 39315 / El Tor Inaba N16961: phrA (Q9KNA8), cry1 (Q9KR33) [Kavakli 2017]
Natural substrates and products in Vibrio cholerae serotype O1 ATCC 39315 / El Tor Inaba N16961: cyclobutadipyrimidine (in DNA) -> 2 pyrimidine residues (in DNA) [Kavakli 2017]
Substrates and products in Vibrio cholerae serotype O1 ATCC 39315 / El Tor Inaba N16961: cyclobutadipyrimidine (in DNA) -> 2 pyrimidine residues (in DNA) (the pyrimidine dimer is flipped out from the DNA helix into the central cavity, thereby coming within van der Waals contact distance of the FAD molecule. This central pocket is lined on one side with hydrophobic residues and with polar residues on the other, thus matching the asymmetric polarity of the thymidine dimer) [Kavakli 2017]; comparison of the binding constants for ssDNA and dsDNA of Vibrio cholerae CPD photolyase and CRY-DASH by surface plasmon resonance [Kavakli 2017]; CmPHR2 and CmPHR5 specifically repair ssDNA, while the other CRY-DASH (CmPHR6) repairs neither (6-4) photoproduct nor CPD damage in ssDNA or dsDNA. Comparison of the binding constants for ssDNA and dsDNA of Vibrio cholerae CPD photolyase and CRY-DASH by surface plasmon resonance [Kavakli 2017]

Protein in Fowlpox virus: Q9ICB3 [Srinivasan 2001]
Natural substrates and products in Fowlpox virus: enzyme promotes virus survival in the environment [Srinivasan 2001]
Localisation in Fowlpox virus: virion [Srinivasan 2001]
Molecular weight in Fowlpox virus: 54500 Da (calculated from amino acid sequence) [Srinivasan 2001]

Protein in Sorghum bicolor: cv. ACME Broomcorn [Hada 2000b]
Substrates and products in Sorghum bicolor: cyclobutadipyrimidine in calf thymus DNA -> 2 pyrimidine residues in calf thymus DNA (optimal activity at 400 nm wavelength, no activity at 300 nm, 500 nm and in the dark) [Hada 2000b]
Source tissue in Sorghum bicolor: seedling [Hada 2000b]
Purification in Sorghum bicolor: partial [Hada 2000b]

Protein in Methanosarcina mazei DSM 3647: MM_0852 (Q8PYK9) [Kiontke 2011, Vechtomova 2020]
Natural substrates and products in Methanosarcina mazei DSM 3647: cyclobutadipyrimidine (in DNA) -> 2 pyrimidine residues (in DNA) (the enzyme catalyses light-driven DNA repair and photoreduction, but in contrast to class I enzymes lacks a high degree of binding discrimination between UV-damaged and intact duplex DNA) [Kiontke 2011]; cyclobutadipyrimidine (in DNA) -> 2 pyrimidine residues (in DNA) [Vechtomova 2020]
Substrates and products in Methanosarcina mazei DSM 3647: cyclobutadipyrimidine (in DNA) -> 2 pyrimidine residues (in DNA) [Kiontke 2011]

Protein in Synechococcus elongatus PCC 7942 = FACHB-805 ATCC 27144 / PCC 6301 / SAUG 1402/1: phr (P05327) [Zhang 2017]; phr (P05327) (i.e. Synechocystis sp.) [Rousseau 2018, Zhang 2016]
Natural substrates and products in Synechococcus elongatus PCC 7942 = FACHB-805 ATCC 27144 / PCC 6301 / SAUG 1402/1: cyclobutadipyrimidine (in DNA) -> 2 pyrimidine residues (in DNA) [Zhang 2017, Rousseau 2018, Zhang 2016]
Substrates and products in Synechococcus elongatus PCC 7942 = FACHB-805 ATCC 27144 / PCC 6301 / SAUG 1402/1: enzyme in complex with CPD moiety, molecular docking study [Rousseau 2018]

Protein in Saccharolobus solfataricus DSM ATCC 35092 / DSM 1617 / JCM 11322 / P2: phr (F9VNB1) (i.e. Sulfolobus solfataricus) [Gindt 2016]
Natural substrates and products in Saccharolobus solfataricus DSM ATCC 35092 / DSM 1617 / JCM 11322 / P2: cyclobutadipyrimidine (in DNA) -> 2 pyrimidine residues (in DNA) [Gindt 2016]
Substrates and products in Saccharolobus solfataricus DSM ATCC 35092 / DSM 1617 / JCM 11322 / P2: cyclobutadipyrimidine (in DNA) -> 2 pyrimidine residues (in DNA) (the substrate used in binding experiments, UV-p(dT)10 (denoted as ssDNA), is a single strand oligothymidylate with an average of a single CPD lesion randomly arranged on the 10mer) [Gindt 2016]; the first step in the repair mechanism: substrate recognition and binding is s measured by isothermal titration calorimetry [Gindt 2016]

Protein in Frog: studied in [Werbin 1977a]
Substrates and products in Frog: cyclobutadipyrimidine in DNA -> pyrimidine residues in DNA [Werbin 1977a]
Source tissue in Frog: liver [Werbin 1977a]

Protein in Guarianthe aurantiaca: studied in [Werbin 1977a, Snapka 1977]
Substrates and products in Guarianthe aurantiaca: cyclobutadipyrimidine in DNA -> pyrimidine residues in DNA [Werbin 1977a, Snapka 1977]
Source tissue in Guarianthe aurantiaca: seedling [Werbin 1977a]

Protein in Phaseolus vulgaris: pinto bean [Werbin 1977a]
Substrates and products in Phaseolus vulgaris: cyclobutadipyrimidine in DNA -> pyrimidine residues in DNA [Werbin 1977a]
Source tissue in Phaseolus vulgaris: seedling [Werbin 1977a]

Protein in Mus musculus: studied in [Sutherland 1974a]
Substrates and products in Mus musculus: cyclobutadipyrimidine in DNA -> pyrimidine residues in DNA [Sutherland 1974a]
Source tissue in Mus musculus: cell culture (confluent murine cells have higher specific activity than do rapidly growing cells) [Sutherland 1974a]

Protein in Thermus thermophilus HB27 / ATCC BAA-163 / DSM 7039: HB27 [Kato 1997]; phr (P61497) [Ueda 2005]
Substrates and products in Thermus thermophilus HB27 / ATCC BAA-163 / DSM 7039: cyclobutadipyrimidine in DNA -> pyrimidine residues in DNA [Kato 1997]

Protein in Saccharomyces cerevisiae JMY1: JMY1 [Suter 2002]
Natural substrates and products in Saccharomyces cerevisiae JMY1: photolyase repairs nucleosome-free DNA rapidly, while repair of nucleosomes is inhibited severely [Suter 2002]
Substrates and products in Saccharomyces cerevisiae JMY1: cyclobutadipyrimidine in yeast urea3 gene -> 2 pyrimidine residues in yeast urea3 gene (fast repair of the non-transcribed strand and slow repair of the transcribed strand) [Suter 2002]

Protein in Mesocentrotus franciscanus: C1KCC9 [Isely 2009]
Source tissue in Mesocentrotus franciscanus: gonad [Isely 2009]; ovary [Isely 2009]

Protein in Chrysodeixis chalcites: phr (F2VYD2) [Biernat 2011]
Names used in Chrysodeixis chalcites: CPD photolyase [Biernat 2011]; PHR [Biernat 2011]

Protein in Spodoptera exigua: phr (F2VYD1) [Biernat 2011]
Names used in Spodoptera exigua: CPD photolyase [Biernat 2011]; PHR [Biernat 2011]

Protein in Spodoptera litura granulovirus: studied in [Biernat 2011]
Names used in Spodoptera litura granulovirus: CPD photolyase [Biernat 2011]; PHR [Biernat 2011]

Protein in Trichoplusia ni: phr (F2VYD0) [Biernat 2011]
Names used in Trichoplusia ni: CPD photolyase [Biernat 2011]; PHR [Biernat 2011]

Protein in Methanosarcina mazei Mm0852: studied in [Kiontke 2011]
Substrates and products in Methanosarcina mazei Mm0852: the class II enzyme lacks a high degree of binding discrimination between UV-damaged and intact duplex DNA, in contrast to class I enzymes. The lesion-binding mode differs from other photolyases by a larger DNA binding site, and an unrepaired CPD lesion is found flipped into the active site and recognized by a cluster of five water molecules next to the bound 3'-thymine base. Different from other members of the photolyase-cryptochrome family, class II photolyases appear to utilize an unusual, conserved tryptophan dyad as electron transfer pathway to the catalytic FAD cofactor [Kiontke 2011]; thymine dimers in AnCPDI and Atcry3 complexes -> ? (the conserved MmCPDII tryptophans W305 and W421 form the L-shaped walling of the active site that clamps the CPD lesion together with the side chain of the conserved M379. Upon repair the 5'-thymine base is expected to remain in place upon breakage of the C5-C5 and C6-C6 bonds by maintaining the p-stacking interactions with the indole moiety of W305, whereas the 3'-thymine dissociates by ca. 1 A away towards the thioether group of M379) [Kiontke 2011]

Protein in Methanosarcina mazei ATCC BAA-159: MM_0852 (Q8PYK9) [Zhang 2017]
Natural substrates and products in Methanosarcina mazei ATCC BAA-159: cyclobutadipyrimidine (in DNA) -> 2 pyrimidine residues (in DNA) [Zhang 2017]
Substrates and products in Methanosarcina mazei ATCC BAA-159: enzyme-substrate complex structure of class II PL from Methanosarcina mazei (MmPL) [Zhang 2017]

Protein in Colwellia psychrerythraea 34H / ATCC BAA-681: phrB (Q485Z2) (i.e. Vibrio psychroerythus) [Munshi 2017]
Natural substrates and products in Colwellia psychrerythraea 34H / ATCC BAA-681: cyclobutadipyrimidine (in DNA) -> 2 pyrimidine residues (in DNA) [Munshi 2017]
Substrates and products in Colwellia psychrerythraea 34H / ATCC BAA-681: CpPL is fully competent to bind and base flip CPDs, and to repair them when exposed to blue light. rCpPL recognizes and flips out a CPD into its active site, base flipping of the CPD by photolyase is accompanied by a large distortion of the local structure of the DNA duplex around the lesion, including the loss of DNA base stacking. 2-Ap base-flipping assay, overview. Thermodynamically, the apparent lack of rigidity of the chains forming the active site would impart a high degree of conformational entropy to the active site of CpPL [Munshi 2017]

Protein in Sulfurisphaera tokodaii DSM 16993 / JCM 10545 / NBRC 100140 / 7: phr (F9VNB1) (i.e. Sulfurisphaera tokodaii) [Rousseau 2018]
Natural substrates and products in Sulfurisphaera tokodaii DSM 16993 / JCM 10545 / NBRC 100140 / 7: cyclobutadipyrimidine (in DNA) -> 2 pyrimidine residues (in DNA) [Rousseau 2018]
Substrates and products in Sulfurisphaera tokodaii DSM 16993 / JCM 10545 / NBRC 100140 / 7: enzyme in complex with CPD moiety, molecular docking study [Rousseau 2018]

Protein in Thermus thermophilus HB8 / ATCC 27634 / DSM 579: phr (P61497) [Rousseau 2018]
Natural substrates and products in Thermus thermophilus HB8 / ATCC 27634 / DSM 579: cyclobutadipyrimidine (in DNA) -> 2 pyrimidine residues (in DNA) [Rousseau 2018]
Substrates and products in Thermus thermophilus HB8 / ATCC 27634 / DSM 579: enzyme in complex with CPD moiety, molecular docking study [Rousseau 2018]

Protein in Cyanidioschyzon merolae 10D: CYME_CMA044C (M1V3I5) [Kavakli 2017]
Natural substrates and products in Cyanidioschyzon merolae 10D: cyclobutadipyrimidine (in DNA) -> 2 pyrimidine residues (in DNA) [Kavakli 2017]
Substrates and products in Cyanidioschyzon merolae 10D: cyclobutadipyrimidine (in DNA) -> 2 pyrimidine residues (in DNA) (the pyrimidine dimer is flipped out from the DNA helix into the central cavity, thereby coming within van der Waals contact distance of the FAD molecule. This central pocket is lined on one side with hydrophobic residues and with polar residues on the other, thus matching the asymmetric polarity of the thymidine dimer) [Kavakli 2017]

Protein in Caluromys derbianus / Didelphis marsupialis: studied in [Sutherland 1981]
Substrates and products in Caluromys derbianus / Didelphis marsupialis: cyclobutadipyrimidine in DNA -> pyrimidine residues in DNA [Sutherland 1981]

Protein in Datura stramonium / Euglena gracilis: studied in [Werbin 1977a]
Substrates and products in Datura stramonium / Euglena gracilis: cyclobutadipyrimidine in DNA -> pyrimidine residues in DNA [Werbin 1977a]

Protein in Saccharomyces cerevisiae AMY3: AMY3 [Meier 2002]
Substrates and products in Saccharomyces cerevisiae AMY3: cyclobutadipyrimidine in DNA -> 2 pyrimidine residues in DNA (active genes are faster repaired than silenced genes) [Meier 2002]

Protein in Caulobacter vibrioides CB15: studied in [Oztuerk 2008]
Substrates and products in Caulobacter vibrioides CB15: cyclobutadipyrimidine in DNA -> pyrimidine residues in DNA [Oztuerk 2008]

Protein in Bipolaris oryzae D9/F6-69: studied in [Moriwaki 2008]
Substrates and products in Bipolaris oryzae D9/F6-69: cyclobutadipyrimidine in DNA -> pyrimidine residues in DNA [Moriwaki 2008]

Protein in Cercospora zeae-maydis SCOH1-5: B3VTS7 (fragment of CPD1) [Bluhm 2008]
Substrates and products in Cercospora zeae-maydis SCOH1-5: cyclobutadipyrimidine in DNA -> pyrimidine residues in DNA [Bluhm 2008]

Protein in Escherichia coli pMS969: studied in [Murphy 2008]
Substrates and products in Escherichia coli pMS969: cyclobutadipyrimidine in DNA -> pyrimidine residues in DNA [Murphy 2008]

Protein in Oryza glaberrima C7366: studied in [Iwamatsu 2008]
Substrates and products in Oryza glaberrima C7366: cyclobutadipyrimidine in DNA -> pyrimidine residues in DNA [Iwamatsu 2008]

Protein in Tetraodon nigroviridis: studied in [Lucas-Lledo 2009]
Names used in Tetraodon nigroviridis: photolyase [Lucas-Lledo 2009]

Protein in Sulfolobus acidocaldarius DSM 639: phr (Q4J9F6) [Sakofsky 2011]
Natural substrates and products in Sulfolobus acidocaldarius DSM 639: cyclobutadipyrimidine (in DNA) -> 2 pyrimidine residues (in DNA) (the enzyme is involved in biological photoreactivation) [Sakofsky 2011]

Protein in Neisseria gonorrhoeae FA 1090: NGO_1707 (Q5F659) (gene phrB or NGO1707) [Cahoon 2011]
Natural substrates and products in Neisseria gonorrhoeae FA 1090: PhrB does not function as a photolyase [Cahoon 2011]

Protein in Botrytis cinerea B05.10: Bccry1 (A0A384JIP4), Bccry2 (A0A384JRT3) (Bccry1 (A0A384JIP4): i.e. Botrytis cinerea; Bccry2 (A0A384JRT3): i.e. Botrytis cinerea) [Cohrs 2017]
Natural substrates and products in Botrytis cinerea B05.10: cyclobutadipyrimidine (in DNA) -> 2 pyrimidine residues (in DNA) [Cohrs 2017]

Protein in Caulobacter vibrioides NA1000/CB15N: CCNA_01495 (A0A0H3C7H5) (i.e. Caulobacter ribroides) [Zhang 2017]
Natural substrates and products in Caulobacter vibrioides NA1000/CB15N: cyclobutadipyrimidine (in DNA) -> 2 pyrimidine residues (in DNA) [Zhang 2017]

Protein in Xiphophorus maculatus Jp 163 B: and F1 interspecies hybrids made by crossing these two parental lines, i.e. Xiphophorus maculatus Jp 163 B × Xiphophorus couchianus [Walter 2014]
Natural substrates and products in Xiphophorus maculatus Jp 163 B: cyclobutadipyrimidine (in DNA) -> 2 pyrimidine residues (in DNA) [Walter 2014]

Protein in Caulobacter vibrioides NA1000 / CB15N: CCNA_01495 (A0A0H3C7H5) (i.e. Caulobacter riboides) [Zhang 2016]
Natural substrates and products in Caulobacter vibrioides NA1000 / CB15N: cyclobutadipyrimidine (in DNA) -> 2 pyrimidine residues (in DNA) [Zhang 2016]

Protein in Alkalihalophilus pseudofirmus JCM 17055: phr (Q04449) [Vechtomova 2020]
Natural substrates and products in Alkalihalophilus pseudofirmus JCM 17055: cyclobutadipyrimidine (in DNA) -> 2 pyrimidine residues (in DNA) [Vechtomova 2020]

Protein in Candidatus Solibacter usitatus Ellin6076: Q01RX5 [Vechtomova 2020]
Natural substrates and products in Candidatus Solibacter usitatus Ellin6076: cyclobutadipyrimidine (in DNA) -> 2 pyrimidine residues (in DNA) [Vechtomova 2020]

Protein in Chlorobium phaeobacteroides DSM 266: Cpha266_1961 (A1BHU7) [Vechtomova 2020]
Natural substrates and products in Chlorobium phaeobacteroides DSM 266: cyclobutadipyrimidine (in DNA) -> 2 pyrimidine residues (in DNA) [Vechtomova 2020]

Protein in Desulfohalobium retbaense DSM 5692: Dret_1321 (C8X2G2) [Vechtomova 2020]
Natural substrates and products in Desulfohalobium retbaense DSM 5692: cyclobutadipyrimidine (in DNA) -> 2 pyrimidine residues (in DNA) [Vechtomova 2020]

Protein in Fervidobacterium nodosum DSM 5306: Fnod_1383 (A7HMU7) [Vechtomova 2020]
Natural substrates and products in Fervidobacterium nodosum DSM 5306: cyclobutadipyrimidine (in DNA) -> 2 pyrimidine residues (in DNA) [Vechtomova 2020]

References:
[Sutherland 1981] Sutherland, B.M. Photoreactivating enzymes (1981), The Enzymes, 3rd Ed. (Boyer, P. D. , ed. ), 14, 481-505.
[Muraoka 1980] Muraoka, N.; Okuda, A.; Ikenaga, M. DNA photoreactivating enzyme from silkworm (1980), Photochem. Photobiol., 32, 193-197.
[Werbin 1977a] Werbin, H. DNA photolyase (1977), Photochem. Photobiol., 26, 675-678.
[Snapka 1977] Snapka, R.M.; Fuselier, C.O. Photoreactivating enzyme from Escherichia coli (1977), Photochem. Photobiol., 25, 415-420.
[Sutherland 1974a] Sutherland, B.M.; Runge, P.; Sutherland, J.C. DNA photoreactivating enzyme from placental mammals. Origin and characteristics (1974), Biochemistry, 13, 4710-4715.
[Kato 1997] Kato, R.; Hasegawa, K.; Hidaka, Y.; Kuramitsu, S.; Hoshino, T. Characterization of a thermostable DNA photolyase from an extremely thermophilic bacterium, Thermus thermophilus HB27 (1997), J. Bacteriol., 179, 6499-6503.
[Meier 2002] Meier, A.; Livingstone-Zatchej, M.; Thoma, F. Repair of active and silenced rDNA in yeast: the contributions of photolyase and transcription-couples nucleotide excision repair (2002), J. Biol. Chem., 277, 11845-11852.
[Suter 2002] Suter, B.; Thoma, F. DNA-repair by photolyase reveals dynamic properties of nucleosome positioning in vivo (2002), J. Mol. Biol., 319, 395-406.
[Srinivasan 2001] Srinivasan, V.; Schnitzlein, W.M.; Tripathy, D.N. Fowlpox virus encodes a novel DNA repair enzyme, CPD-photolyase, that restores infectivity of UV light-damaged virus (2001), J. Virol., 75, 1681-1688.
[Hada 2000b] Hada, M.; Iida, Y.; Takeuchi, Y. Action spectra of DNA photolyases for photorepair of cyclobutane pyrimidine dimers in sorghum and cucumber (2000), Plant Cell Physiol., 41, 644-648.
[Ueda 2005] Ueda, T.; Kato, A.; Kuramitsu, S.; Terasawa, H.; Shimada, I. Identification and characterization of a second chromophore of DNA photolyase from Thermus thermophilus HB27 (2005), J. Biol. Chem., 280, 36237-36243.
[Slamovits 2004] Slamovits, C.H.; Keeling, P.J. Class II photolyase in a microsporidian intracellular parasite (2004), J. Mol. Biol., 341, 713-721.
[Walker 2006] Walker, E.L.; Bose, J.L.; Stabb, E.V. Photolyase confers resistance to UV light but does not contribute to the symbiotic benefit of bioluminescence in Vibrio fischeri ES114 (2006), Appl. Environ. Microbiol., 72, 6600-6606.
[Selby 2006] Selby, C.P.; Sancar, A. A cryptochrome/photolyase class of enzymes with single-stranded DNA-specific photolyase activity (2006), Proc. Natl. Acad. Sci. USA, 103, 17696-17700.
[Oztuerk 2008] Oztuerk, N.; Kao, Y.T.; Selby, C.P.; Kavakli, I.H.; Partch, C.L.; Zhong, D.; Sancar, A. Purification and characterization of a type III photolyase from Caulobacter crescentus (2008), Biochemistry, 47, 10255-10261.
[Moriwaki 2008] Moriwaki, A.; Katsube, H.; Ueno, M.; Arase, S.; Kihara, J. Cloning and characterization of the BLR2, the homologue of the blue-light regulator of Neurospora crassa WC-2, in the phytopathogenic fungus Bipolaris oryzae (2008), Curr. Microbiol., 56, 115-121.
[Veluchamy 2008] Veluchamy, S.; Rollins, J.A. A CRY-DASH-type photolyase/cryptochrome from Sclerotinia sclerotiorum mediates minor UV-A-specific effects on development (2008), Fungal Genet. Biol., 45, 1265-1276.
[Bluhm 2008] Bluhm, B.H.; Dunkle, L.D. PHL1 of Cercospora zeae-maydis encodes a member of the photolyase/cryptochrome family involved in UV protection and fungal development (2008), Fungal Genet. Biol., 45, 1364-1372.
[Murphy 2008] Murphy, A.K.; Tammaro, M.; Cortazar, F.; Gindt, Y.M.; Schelvis, J.P. Effect of the cyclobutane cytidine dimer on the properties of Escherichia coli DNA photolyase (2008), J. Phys. Chem. B, 112, 15217-15226.
[Iwamatsu 2008] Iwamatsu, Y.; Aoki, C.; Takahashi, M.; Teranishi, M.; Ding, Y.; Sun, C.; Kumagai, T.; Hidema, J. UVB sensitivity and cyclobutane pyrimidine dimer (CPD) photolyase genotypes in cultivated and wild rice species (2008), Photochem. Photobiol. Sci., 7, 311-320.
[Xu 2008b] Xu, F.; Vlak, J.M.; van Oers, M.M. Conservation of DNA photolyase genes in group II nucleopolyhedroviruses infecting plusiine insects (2008), Virus Res., 136, 58-64.
[Osburne 2010] Osburne, M.S.; Holmbeck, B.M.; Frias-Lopez, J.; Steen, R.; Huang, K.; Kelly, L.; Coe, A.; Waraska, K.; Gagne, A.; Chisholm, S.W. UV hyper-resistance in Prochlorococcus MED4 results from a single base pair deletion just upstream of an operon encoding nudix hydrolase and photolyase (2010), Environ. Microbiol., 12, 1978-1988.
[Lucas-Lledo 2009] Lucas-Lledo, J.I.; Lynch, M. Evolution of mutation rates: phylogenomic analysis of the photolyase/cryptochrome family (2009), Mol. Biol. Evol., 26, 1143-1153.
[Isely 2009] Isely, N.; Lamare, M.; Marshall, C.; Barker, M. Expression of the DNA repair enzyme, photolyase, in developmental tissues and larvae, and in response to ambient UV-R in the Antarctic sea urchin Sterechinus neumayeri (2009), Photochem. Photobiol., 85, 1168-1176.
[Biernat 2011] Biernat, M.A.; Ros, V.I.; Vlak, J.M.; van Oers, M.M. Baculovirus cyclobutane pyrimidine dimer photolyases show a close relationship with lepidopteran host homologues (2011), Insect Mol. Biol., 20, 457-464.
[Nalcacioglu 2010] Nalcacioglu, R.; Dizman, Y.A.; Vlak, J.M.; Demirbag, Z.; van Oers, M.M. Amsacta moorei entomopoxvirus encodes a functional DNA photolyase (AMV025) (2010), J. Invertebr. Pathol., 105, 363-365.
[Sakofsky 2011] Sakofsky, C.; Runck, L.; Grogan, D. Sulfolobus mutants, generated via PCR products, which lack putative enzymes of UV photoproduct repair (2011), Archaea, 2011, 864015.
[Kiontke 2011] Kiontke, S.; Geisselbrecht, Y.; Pokorny, R.; Carell, T.; Batschauer, A.; Essen, L.O. Crystal structures of an archaeal class II DNA photolyase and its complex with UV-damaged duplex DNA (2011), EMBO J., 30, 4437-4449.
[Cahoon 2011] Cahoon, L.A.; Stohl, E.A.; Seifert, H.S. The Neisseria gonorrhoeae photolyase orthologue phrB is required for proper DNA supercoiling but does not function in photo-reactivation (2011), Mol. Microbiol., 79, 729-742.
[Cohrs 2017] Cohrs, K.; Schumacher, J. The two cryptochrome/photolyase family proteins fulfill distinct roles in DNA photorepair and regulation of conidiation in the gray mold fungus Botrytis cinerea (2017), Appl. Environ. Microbiol., 83, pii: e00812-17 .
[Zhang 2017] Zhang, M.; Wang, L.; Zhong, D. Photolyase dynamics and electron-transfer mechanisms of DNA repair (2017), Arch. Biochem. Biophys., 632, 158-174 .
[Walter 2014] Walter, D.; Boswell, M.; Volk de Garcia, S.; Walter, S.; Breitenfeldt, E.; Boswell, W.; Walter, R. Characterization and differential expression of CPD and 6-4 DNA photolyases in Xiphophorus species and interspecies hybrids (2014), Comp. Biochem. Physiol. C, 163, 77-85 .
[Munshi 2017] Munshi, S.; Rajamoorthi, A.; Stanley, R.J. Characterization of a cold-adapted DNA photolyase from C. psychrerythraea 34H (2017), Extremophiles, 21, 919-932 .
[Rousseau 2018] Rousseau, B.J.G.; Shafei, S.; Migliore, A.; Stanley, R.J.; Beratan, D.N. Determinants of photolyases DNA repair mechanism in Mesophiles and Extremophiles (2018), J. Am. Chem. Soc., 140, 2853-2861 .
[Gindt 2016] Gindt, Y.M.; Edani, B.H.; Olejnikova, A.; Roberts, A.N.; Munshi, S.; Stanley, R.J. The missing electrostatic interactions between DNA substrate and Sulfolobus solfataricus DNA photolyase what is the role of charged amino acids in thermophilic DNA binding proteins? (2016), J. Phys. Chem. B, 120, 10234-10242 .
[Kavakli 2017] Kavakli, I.H.; Baris, I.; Tardu, M.; Guel, S.; Oener, H.; Cal, S.; Bulut, S.; Yarparvar, D.; Berkel, C.; Ustaoglu, P.; Aydin, C. The photolyase/cryptochrome family of proteins as DNA repair enzymes and transcriptional repressors (2017), Photochem. Photobiol., 93, 93-103 .
[Zhang 2016] Zhang, M.; Wang, L.; Shu, S.; Sancar, A.; Zhong, D. Bifurcating electron-transfer pathways in DNA photolyases determine the repair quantum yield (2016), Science, 354, 209-213 .
[Vechtomova 2020] Vechtomova, Y.L.; Telegina, T.A.; Kritsky, M.S. Evolution of proteins of the DNA photolyase/cryptochrome family (2020), Biochemistry, 85, S131-S153.